# Telbermin Drug Metabolism (SMP0129074)

Organism: Homo sapiens
Category: Metabolite Pathway / Metabolic

## Compounds and other labels in the diagram
Amino acids; Protein